Reaction: Glycine + Chenodeoxycholoyl-CoA <-> Coenzyme A + Glycochenodeoxycholate (SABIO-RK)

Homo sapiens: bile acid-CoA:amino acid N-acyltransferase (EC 2.3.1.65).
  Chenodeoxycholoyl-CoA + Glycine => Glycochenodeoxycholate + Coenzyme A; rate law Michaelis-Menten; pH 8, 37 °C; Km(Glycine) 0.005 M, concentration(Glycine) 0 to 0.02 M, concentration(unknown compound) 0.2 mg/ml, concentration(Chenodeoxycholoyl-CoA) 0.0002 to 0.0003 M, Vmax 1.483e-07 mol s^-1 g^-1
  Chenodeoxycholoyl-CoA + Glycine => Coenzyme A + Glycochenodeoxycholate; rate law Michaelis-Menten; pH 8, 37 °C; Vmax 5.05e-07 mol s^-1 g^-1, Km(Glycine) 0.048 M, concentration(unknown compound) 0.12 mg/ml, concentration(Chenodeoxycholoyl-CoA) 0.0002 to 0.0003 M, concentration(Glycine) 0 to 0.02 M
Rattus norvegicus: bile acid-CoA:amino acid N-acyltransferase (EC 2.3.1.65).
  Chenodeoxycholoyl-CoA + Glycine => Glycochenodeoxycholate + Coenzyme A; rate law Michaelis-Menten; pH 7.2, 30 °C; concentration(Chenodeoxycholoyl-CoA) 1e-05 to 0.0001 M, Km(Chenodeoxycholoyl-CoA) 1.3e-05 M, Vmax 8.667e-05 mol s^-1 g^-1, concentration(Glycine) 0.1 M